Pathway: fatty acid biosynthesis
Organism: Ehrlichia ruminantium (strain Gardel)

Class: Lipid metabolism

Member: Beta-ketoacyl-[acyl-carrier-protein] synthase III, gene fabH (ERGA_CDS_05920), UniProt Q5FFP2, EC 2.3.1.180
  malonyl-[ACP] + acetyl-CoA + H(+) = 3-oxobutanoyl-[ACP] + CO2 + CoA [RHEA:12080]
  Location: Cytoplasm
  Evidence for the pathway: by sequence model
